ING4-MYST2 (HING4-MYST2(HBO1) HAT)
Signalling relations curated in SPIKE. Organism: Homo sapiens.

- Complex with members: ING4, KAT7, JADE1
- Downstream: ING4-MYST2 activates (+) H4 by acetylation [Doyon 2006, PMID 16387653]